Biotin biosynthesis in Acinetobacter baumannii (strain SDF)

Class: Cofactor biosynthesis

Sub-pathway: biotin from 7,8-diaminononanoate
Step 2 of 2: Biotin synthase, gene bioB (ABSDF2133), UniProt B0VR41, EC 2.8.1.6
  (4R,5S)-dethiobiotin + (sulfur carrier)-SH + 2 reduced [2Fe-2S]-[ferredoxin] + 2 S-adenosyl-L-methionine = (sulfur carrier)-H + biotin + 2 5'-deoxyadenosine + 2 L-methionine + 2 oxidized [2Fe-2S]-[ferredoxin] [RHEA:22060]
  Cofactors: [4Fe-4S] cluster, [2Fe-2S] cluster
  Function: Catalyzes the conversion of dethiobiotin (DTB) to biotin by the insertion of a sulfur atom into dethiobiotin via a radical-based mechanism.
  Evidence for the pathway: by sequence model
